BioModels BIOMD0000001040, file Single.xml: Kurlovics2021 - metformin partitioning from plasma to RBC, single coefficient

This model is a supplementary material of a manuscript
"Diffusion driven metformin exchange transport rates between plasma and red blood cells" by Janis Kurlovics, Darta Maija Zake, Linda Zaharenko, Kristaps Berzins, Janis Klovins, Egils Stalidzans
The setting of the model correspond to Fig.2 for the case with a single coefficient for experimental values of average concentration curve.
Parameter estimation can be executed using experimental data file "average_exp_data.txt".
A=B if metformin concentration is 0 at t=0.

Compartments: RBC (size 2198)

Species
- Mrbc: initial 0

Reactions
1. Vout: Mrbc => (nothing)
   rate = RBC * K * Mrbc
2. Vin: (nothing) => Mrbc
   rate = RBC * Diffusion_to_RBC(K, Mpl)

Rules and equations
- Summary_flux_to_RBC = Vin - Vout
- B = ModelValue_1
- Mpl = ModelValue_1 * exp(ModelValue_4 * time) - ModelValue_2 * exp(ModelValue_3 * time)

Functions
- Diffusion_to_RBC(k, x) = k * x

Parameters
A = 1242.8; d = -0.84482; c = -0.197524; K = 0.0445313; ModelValue_1 (Initial for A) = 1242.8; ModelValue_2 (Initial for B) = 1242.8; ModelValue_4 (Initial for c) = -0.197524; ModelValue_3 (Initial for d) = -0.84482

Initial assignments
- ModelValue_1 = A
- ModelValue_2 = B
- ModelValue_4 = c
- ModelValue_3 = d